Reaction: 1,2-Diacyl-sn-glycerol(20:5(5Z,8Z,11Z,14Z,17Z)/20:5(5Z,8Z,11Z,14Z,17Z)) + Phosphatidylethanolamine(14:0/18:3(6Z,9Z,12Z)) = Triacylglycerol (20:5(5Z,8Z,11Z,14Z,17Z)/20:5(5Z,8Z,11Z,14Z,17Z)/18:3(6Z,9Z,12Z)) + 1-tetradecanoyl-sn-glycero-3-phosphoethanolamine
Not balanced or not checked.
Compounds:
- 1,2-Diacyl-sn-glycerol(20:5(5Z,8Z,11Z,14Z,17Z)/20:5(5Z,8Z,11Z,14Z,17Z)) (MNXM1091561; biggM:12dgr205n3)
- Phosphatidylethanolamine(14:0/18:3(6Z,9Z,12Z)) (MNXM1093841; biggM:pe140183n6)
- Triacylglycerol (20:5(5Z,8Z,11Z,14Z,17Z)/20:5(5Z,8Z,11Z,14Z,17Z)/18:3(6Z,9Z,12Z)) (MNXM1094230; biggM:tag205n3205n3183n6)
- 1-tetradecanoyl-sn-glycero-3-phosphoethanolamine (MNXM1369092; chebi:84299), C19H40NO7P, charge 0, SMILES CCCCCCCCCCCCCC(=O)OC[C@@H](O)COP(=O)([O-])OCC[NH3+]

The same reaction in each source database:
- BiGG: 1-Acyl-sn-glycero-3-phosphoethanolamine (n-C14:0) + Triacylglycerol (20:5(5Z,8Z,11Z,14Z,17Z)/20:5(5Z,8Z,11Z,14Z,17Z)/18:3(6Z,9Z,12Z)) = 1,2-Diacyl-sn-glycerol(20:5(5Z,8Z,11Z,14Z,17Z)/20:5(5Z,8Z,11Z,14Z,17Z)) + Phosphatidylethanolamine(14:0/18:3(6Z,9Z,12Z))

Names: Phospholipid: diacylglycerol acyltransferase (20:5(5Z,8Z,11Z,14Z,17Z)/20:5(5Z,8Z,11Z,14Z,17Z)/18:3(6Z,9Z,12Z))

Source identifiers: BiGG PLDAGAT_EPA_EPA_GLNA_PE_9_c
MetaNetX MNXR161147
